acylglycerone-phosphate reductase
Rhea reaction RHEA:17341

Enzyme classification: EC 1.1.1.101, acylglycerone-phosphate reductase
Equation: 1-hexadecanoyl-sn-glycero-3-phosphate + NADP(+) = 1-hexadecanoylglycerone 3-phosphate + NADPH + H(+)
Left side:
- 1-hexadecanoyl-sn-glycero-3-phosphate [1-palmitoyl-sn-glycerol 3-phosphate(2−)]: CHEBI:57518; formula C19H37O7P, charge -2; SMILES CCCCCCCCCCCCCCCC(=O)OC[C@@H](O)COP(=O)([O-])[O-]
- NADP(+) [NADP(3−)]: CHEBI:58349; formula C21H25N7O17P3, charge -3; SMILES NC(=O)c1ccc[n+]([C@@H]2O[C@H](COP(=O)([O-])OP(=O)([O-])OC[C@H]3O[C@@H](n4cnc5c(N)ncnc54)[C@H](OP(=O)([O-])[O-])[C@@H]3O)[C@@H](O)[C@H]2O)c1
Right side:
- 1-hexadecanoylglycerone 3-phosphate [1-palmitoylglycerone 3-phosphate(2−)]: CHEBI:58303; formula C19H35O7P, charge -2; SMILES CCCCCCCCCCCCCCCC(=O)OCC(=O)COP(=O)([O-])[O-]
- NADPH [NADPH(4−)]: CHEBI:57783; formula C21H26N7O17P3, charge -4; SMILES NC(=O)C1=CN([C@@H]2O[C@H](COP(=O)([O-])OP(=O)([O-])OC[C@H]3O[C@@H](n4cnc5c(N)ncnc54)[C@H](OP(=O)([O-])[O-])[C@@H]3O)[C@@H](O)[C@H]2O)C=CC1
- H(+) [hydron]: CHEBI:15378; formula H, charge 1; SMILES [H+]
Reaction SMILES (left to right): CCCCCCCCCCCCCCCC(=O)OC[C@@H](O)COP(=O)([O-])[O-].NC(=O)C1=CC=C[N+]([C@@H]2O[C@H](COP(=O)([O-])OP(=O)([O-])OC[C@H]3O[C@@H](N4C=NC5=C4N=CN=C5N)[C@H](OP(=O)([O-])[O-])[C@@H]3O)[C@@H](O)[C@H]2O)=C1>>CCCCCCCCCCCCCCCC(=O)OCC(=O)COP(=O)([O-])[O-].NC(=O)C1=CN([C@@H]2O[C@H](COP(=O)([O-])OP(=O)([O-])OC[C@H]3O[C@@H](N4C=NC5=C4N=CN=C5N)[C@H](OP(=O)([O-])[O-])[C@@H]3O)[C@@H](O)[C@H]2O)C=CC1.[H+]
Status: approved, chemically balanced.
Gene Ontology function: GO:0000140 acylglycerone-phosphate reductase (NADP+) activity
Cross-references: MetaCyc ACYLGLYCERONE-PHOSPHATE-REDUCTASE-RXN; KEGG R03357
Specific form of: a 1-acylglycerone 3-phosphate + NADPH + H(+) = a 1-acyl-sn-glycero-3-phosphate + NADP(+) (RHEA:33375)

Enzymes curated in Swiss-Prot (10 proteins, 10 organisms):
- Saccharomyces cerevisiae (strain ATCC 204508 / S288c) (Baker's yeast): AYR1, NADPH-dependent 1-acyldihydroxyacetone phosphate reductase (P40471; experimental; PMID:1512203)
- Bos taurus (Bovine): DHRS7B, Peroxisomal reductase activating PPAR-gamma (Q3T0R4; by similarity)
- Danio rerio (Zebrafish) (Brachydanio rerio): dhrs7b, Peroxisomal reductase activating PPAR-gamma (Q566S6; by similarity)
- Homo sapiens (Human): DHRS7B, Peroxisomal reductase activating PPAR-gamma (Q6IAN0; by similarity)
- Mus musculus (Mouse): Dhrs7b, Peroxisomal reductase activating PPAR-gamma (Q99J47; curator inference; PMID:22863804)
- Pongo abelii (Sumatran orangutan) (Pongo pygmaeus abelii): DHRS7B, Peroxisomal reductase activating PPAR-gamma (Q5R6U1; by similarity)
- Rattus norvegicus (Rat): Dhrs7b, Peroxisomal reductase activating PPAR-gamma (Q5RJY4; by similarity)
- Schizosaccharomyces pombe (strain 972 / ATCC 24843) (Fission yeast): ayr1, NADPH-dependent 1-acyldihydroxyacetone phosphate reductase (Q09851; by similarity)
- Xenopus laevis (African clawed frog): dhrs7b, Peroxisomal reductase activating PPAR-gamma (Q0IH28; by similarity)
- Xenopus tropicalis (Western clawed frog) (Silurana tropicalis): dhrs7b, Peroxisomal reductase activating PPAR-gamma (Q0VFE7; by similarity)

Literature: PMID:9295290
